MNXR97231: Dehydrodolichol phosphate phosphatase (CHO)

Reaction: Dehydrodolichol + phosphate = Dehydrodolichol phosphate + H2O
Not balanced or not checked.
Compounds:
- Dehydrodolichol (MNXM164727; biggM:dedol)
- phosphate (MNXM9; chebi:43474), HO4P, charge -2, SMILES [H]OP(=O)([O-])[O-]
- Dehydrodolichol phosphate (MNXM164728; biggM:dedolp)
- H2O (WATER; mnx:WATER), H2O, charge 0, SMILES [H]O[H]

The same reaction in each source database:
- BiGG DEDOLP2 (Dehydrodolichol phosphate phosphatase (CHO)): Phosphate + Dehydrodolichol = H2O H2O + Dehydrodolichol phosphate
